# Dronabinol (USP/INN)
KEGG drug D00306
Also called: Tetrahydrocannabinol; THC; Marinol (TN)

## Properties
* Formula: C21H30O2
* Exact mass: 314.2246
* Mol weight: 314.46
* Source: Cannabis sativa

## Efficacy
* Anti-emetic, Cannabinoid receptor agonist

## Targets
* CNR

## Pathways of the targets
* Neuroactive ligand-receptor interaction (hsa04080)

## Class
* Gastrointestinal agent
* DG01762  Antiemetic

## Classification
* Anatomical Therapeutic Chemical (ATC) classification > A ALIMENTARY TRACT AND METABOLISM > A04 ANTIEMETICS AND ANTINAUSEANTS > A04A ANTIEMETICS AND ANTINAUSEANTS > A04AD Other antiemetics > A04AD10 Dronabinol
* USP drug classification > Antiemetics > Emetogenic Therapy Adjuncts > Dronabinol
* Drug groups > Gastrointestinal agent > DG01762  Antiemetic
* Target-based classification of drugs > G Protein-coupled receptors > Rhodopsin family > Cannabinoid > CNR
* Pharmacogenomic biomarkers [br08341.html] > Polymorphisms and mutations affecting drug response
* Narcotics and psychotropics in Japan [br08308.html] > Narcotics by Control Act Article 2 Table 1 (76 substances)
* Narcotics and psychotropics in Japan [br08308.html] > Opium and Cannabis

## Comment
* Cannabinol derivative
* Same as: C06972
* ATC code: A04AD10
* Product: D00306<US>

## Cross-references
* CAS: 1972-08-3
* PubChem: 7847372
* PDB-CCD: TCI[PDBj]
* LigandBox: D00306
* NIKKAJI: J882F
